H4c14 (MGI:MGI:2140113)
GO-CAM causal activity model. Organism: Mus musculus.

Annotated activities:
- H4c14 has protein binding; input Wdtc1 [physical interaction: PMID 17767906]
Other statements:
- H4c14 (located in nucleus) [direct assay: PMID 17923681]